Curated chemical-gene interactions, Comparative Toxicogenomics Database
Organism: Homo sapiens

The compound binds to promoter:
- BIRC5 (PMID 17968851)

Compound: jatrorrhizine (MeSH C055785)
